Pathway figure: CFH knockdown suppresses the stemness of breast cancer cells through regulation of the EPB41L3/MAPK axis
Paper: Downregulation of complement factor H attenuates the stemness of MDA‑MB‑231 breast cancer cells via modulation of the ERK and p38 signaling pathways. Soon Yong Park, et al. Oncol Lett. 2023 Dec;26(6). PMC10623083, F7
Text mining of the figure suggests these Homo sapiens genes: EPB41L3, CFH, CD24, CD44, SOX2, EPCAM, NHS

Caption: CFH knockdown suppresses the stemness of breast cancer cells through regulation of the EPB41L3/MAPK axis. CFH downregulation induced EPB41L3 expression, which induced the inhibition of ERK and the activation of the p38 signaling pathway. It also regulated related genes to decrease BCSC characteristics and trigger a decrease in resistance to immune attack and irradiation in MDA-MB-231 human breast cancer cells. BCSCs, breast cancer stem cells; CFH, complement factor H; EPB41L3, erythrocyte membrane protein band 4.1-like 3; NHS, normal human serum.
